ACHE: innate immunity interactions
Curated in InnateDB. Organism: Homo sapiens.

- ACHE interacts with ATF2 (physical association; ACHE dna). chromatin immunoprecipitation assays, epithelial cell, embryonic kidney cell line, PMID 18385943
- ACHE interacts with JUN (physical association; ACHE dna). chromatin immunoprecipitation assays, epithelial cell, embryonic kidney cell line, PMID 18385943
- SMAD4 interacts with ACHE (physical association; ACHE dna). chromatin immunoprecipitation assay, epithelial cell, cervical cancer cell line, PMID 19468687; electrophoretic mobility supershift assay, epithelial cell, cervical cancer cell line, PMID 19468687